MNXR102691: PI34P5K 18 0 18 1

Reaction: Pail345p hs 18 0 18 1 (MNXM147550) + ADP (MNXM40333) = Pail34p hs 18 0 18 1 (MNXM148399) + ATP (MNXM3)
Not balanced or not checked.
Compounds:
- Pail345p hs 18 0 18 1 (MNXM147550; biggM:pail345p_hs_18_0_18_1)
- ADP (MNXM40333; chebi:456216), C10H12N5O10P2, charge -3, SMILES NC1=NC=NC2=C1N=CN2[C@@H]1O[C@H](COP(=O)([O-])OP(=O)([O-])[O-])[C@@H](O)[C@H]1O
- Pail34p hs 18 0 18 1 (MNXM148399; biggM:pail34p_hs_18_0_18_1)
- ATP (MNXM3; chebi:30616), C10H12N5O13P3, charge -4, SMILES NC1=NC=NC2=C1N=CN2[C@@H]1O[C@H](COP(=O)([O-])OP(=O)([O-])OP(=O)([O-])[O-])[C@@H](O)[C@H]1O

The same reaction in each source database:
- BiGG PI34P5K_18_0_18_1 (PI34P5K 18 0 18 1): ADP C10H12N5O10P2 + H+ + Pail345p hs 18 0 18 1[c] = ATP C10H12N5O13P3 + Pail34p hs 18 0 18 1[c]
